MetaCyc pathway class: Chlorophyll Biosynthesis

ModelSEED biochemistry holds 98 reactions in this class.

Broader classes: Porphyrin Compound Biosynthesis; Cofactor, Prosthetic Group, Electron Carrier, and Vitamin Biosynthesis

Narrower classes: Chlorophyll a Biosynthesis; Chlorophyllide a Biosynthesis

Pathways whose reactions all fall in this class (14):
- 3,8-divinyl-chlorophyllide a biosynthesis I (aerobic, light-dependent) (11 reactions)
- 3,8-divinyl-chlorophyllide a biosynthesis II (anaerobic) (12 reactions)
- 3,8-divinyl-chlorophyllide a biosynthesis III (aerobic, light independent) (10 reactions)
- bacteriochlorophyll a biosynthesis (17 reactions)
- bacteriochlorophyll b biosynthesis (7 reactions)
- bacteriochlorophyll c biosynthesis (19 reactions)
- bacteriochlorophyll d biosynthesis (15 reactions)
- bacteriochlorophyll e biosynthesis (31 reactions)
- chlorophyll a biosynthesis I (3 reactions)
- chlorophyll a biosynthesis II (6 reactions)
- chlorophyll a biosynthesis III (2 reactions)
- chlorophyll cycle (10 reactions)
- superpathway of bacteriochlorophyll a biosynthesis (33 reactions)
- tetrapyrrole biosynthesis II (from glycine) (4 reactions)